Type: synthetic organic

Targets:
CREB binding lysine acetyltransferase [CREBBP] (inhibitor, inhibition; pKd 8.8; human; PMID 33431496)
CREB binding lysine acetyltransferase [CREBBP] (inhibitor, inhibition; pKd 7.8; human; PMID 34962793)
EP300 lysine acetyltransferase [EP300] (inhibitor, inhibition; pKd 8.8; human; PMID 33431496)
EP300 lysine acetyltransferase [EP300] (inhibitor, inhibition; pIC50 7.7; human; PMID 33431496)

Ligand: inobrodib